Organism: Saccharomyces cerevisiae S288C
Source: YeastCyc 27.5

Reactions in order:
1. an octanoyl-[acp] + coenzyme A <=> octanoyl-CoA + a soluble [acyl-carrier protein] (EC 2.8.3)
   no enzyme is linked to this step in the database
2. octanoyl-CoA + [2-oxoglutarate dehydrogenase E2 lipoyl-carrier protein]-L-lysine => a [2-oxoglutarate-dehydrogenase E2 protein] N6-octanoyl-L-lysine + coenzyme A + H+ (EC 2.3.1)
   enzyme: octanoyl-CoA-protein transferase, encoded by AIM22 (YJL046W); evidence: experimental, PMID 19570983, 23960015
3. 2 S-adenosyl-L-methionine + a [2-oxoglutarate-dehydrogenase E2 protein] N6-octanoyl-L-lysine + 2 sulfurated [sulfur carrier] + 2 reduced [2Fe-2S] ferredoxin => a [2-oxoglutarate dehydrogenase E2 protein] N6-lipoyl-L-lysine + 2 L-methionine + 2 5'-deoxyadenosine + 2 unsulfurated [sulfur carrier] + 2 oxidized [2Fe-2S] ferredoxin (EC 2.8.1.8)
   enzyme: lipoyl synthase, encoded by LIP5 (YOR196C); evidence: experimental, PMID 8349643, 15213808
4. octanoyl-CoA + [pyruvate dehydrogenase E2 lipoyl-carrier protein]-L-lysine => a [pyruvate dehydrogenase E2 protein] N6-octanoyl-L-lysine + coenzyme A + H+ (EC 2.3.1)
   enzyme: octanoyl-CoA-protein transferase, encoded by AIM22 (YJL046W); evidence: experimental, PMID 19570983, 23960015
   follows step 1
5. 2 S-adenosyl-L-methionine + a [pyruvate dehydrogenase E2 protein] N6-octanoyl-L-lysine + 2 sulfurated [sulfur carrier] + 2 reduced [2Fe-2S] ferredoxin => a [pyruvate dehydrogenase E2 protein] N6-lipoyl-L-lysine + 2 L-methionine + 2 5'-deoxyadenosine + 2 unsulfurated [sulfur carrier] + 2 oxidized [2Fe-2S] ferredoxin (EC 2.8.1.8)
   enzyme: lipoyl synthase, encoded by LIP5 (YOR196C); evidence: experimental, PMID 11106496, 8349643, 15213808
6. an octanoyl-[acp] + [glycine cleavage system lipoyl-carrier protein]-L-lysine => a [glycine-cleavage complex H protein] N6-octanoyl-L-lysine + a soluble [acyl-carrier protein] + H+ (EC 2.3.1.181)
   enzyme: octanoyl transferase, encoded by LIP2 (YLR239C); evidence: experimental, PMID 11356580
7. 2 S-adenosyl-L-methionine + a [glycine-cleavage complex H protein] N6-octanoyl-L-lysine + 2 sulfurated [sulfur carrier] + 2 reduced [2Fe-2S] ferredoxin => a [glycine-cleavage complex H protein] N6-[(R)-lipoyl]-L-lysine + 2 L-methionine + 2 5'-deoxyadenosine + 2 unsulfurated [sulfur carrier] + 2 oxidized [2Fe-2S] ferredoxin (EC 2.8.1.8)
   enzyme: lipoyl synthase, encoded by LIP5 (YOR196C); evidence: experimental, PMID 11106496, 8349643, 15213808

Genes (3): AIM22, LIP5, LIP2

The pathway described above is: lipoate biosynthesis and incorporation IV (yeast)

Identifier: PWY-7382
Pathway class: Lipoate Biosynthesis and Salvage
Linked pathways: a [glycine-cleavage complex H protein] N6-[(R)-lipoyl]-L-lysine -> glycine cleavage -> glycine biosynthesis II; a [2-oxoglutarate dehydrogenase E2 protein] N6-lipoyl-L-lysine -> 2-ketoglutarate dehydrogenase complex; a [pyruvate dehydrogenase E2 protein] N6-lipoyl-L-lysine -> pyruvate decarboxylation to acetyl CoA; an octanoyl-[acp] -> octanoyl-[acyl-carrier protein] biosynthesis (mitochondria, yeast)
Evidence: experimental
References: PMID 11106496, 19570983, 2007123, 10839818, 14599473, 19028688, 20226757, 8349643, 23960015

Summary:
Lipoate is an essential sulfur-containing cofactor of various multienzyme complexes and responsible in Saccharomyces cerevisiae for the lipoylation of the E2 subunits of three mitochondrial proteins, i.e. pyruvate dehydrogenase (PDH), α-ketoglutarate dehydrogenase (KGDH) and the glycine cleavage enzyme (GCV) [PMID 2007123, 19570983]. Those enzymes have been shown to play pivotal roles in mitochondrial maintenance and respiratory growth [PMID 10839818, 20226757]. Moreover, a protective role of (R)-lipoate against hydrogen peroxide has been reported indicating its properties as antioxidant and antimutagenic agent [PMID 14599473]. 

Fatty acid biosynthesis in eukaryotic organisms is carried out in independent, dual cellular locations, the cytosol with fatty acid synthase (FAS) complexes (FAS I type) synthesizing fatty acids (for example palmitate biosynthesis (cytoplasm)) and the mitochondria where monofunctional enzymes catalyze the various steps of fatty acid biosynthesis (FAS II type) [PMID 19028688]. The latter resembles the bacterial FAS II system (see lipoate biosynthesis and incorporation I, lipoate biosynthesis and incorporation II) but except for octanoate, the precursor for (R)-lipoate (compare octanoyl-[acyl-carrier protein] biosynthesis (mitochondria, yeast)), the functions of other final products made by the pathway remain unclear and require further research [PMID 19028688].

This pathway describes the lipoylation of the E2 subunits of the pyruvate dehydrogenase (PDH), the α-ketoglutarate dehydrogenase (KGDH), and the glycine cleavage system (GCV). The first two enzymes catalyze the oxidative decarboxylation of glycolysis end product pyruvate and TCA cycle intermediate 2-oxoglutarate, respectively, hence connecting cytosolic glycolysis with mitochondrial respiration.

Octanoylated GlyCine cleaVage (GCV3) acts as a checkpoint for the (R)-lipoate biosynthesis and incorporation, and is required for lipoate attachment to all three proteins, although the purpose and mechanism of this checkpoint is not well understood [PMID 19570983, 23960015].

Once all GCV3 molecules have been octanoylated a so far elusive octanoyl-[acp]:CoA transferase carries out the formation of octanoyl-CoA from octanoyl-[acp]. Octanoyl-CoA has been found to be the substrate for the octanoyl-CoA:protein transferase (LIP3, also referred to as AIM22), which transfers the octanoyl group to both the E2 subunits of pyruvate dehydrogenase (LAT1) and 2-oxoglutarate dehydrogenase (KGD2), respectively, forming the corresponding octanoylated proteins [PMID 19570983, 23960015]. In the following step of the pathway a mitochondrial lipoyl synthase (LIP5) catalyzes the insertion of two sulfur into octanoate [PMID 8349643, 11106496], hence forming the lipoylated PDH and KGDH molecules.
